Pathway: cell wall polysaccharide biosynthesis
Organism: Shigella flexneri

Class: Cell wall biogenesis

Member: Peptidoglycan L,D-endopeptidase MepK, gene mepK (SF0923), UniProt P0AB09, EC 3.4.-.-
  Cofactors: Zn(2+)
  Function: L,D-endopeptidase that cleaves meso-diaminopimelic acid (mDAP)-mDAP cross-links in peptidoglycan. It works in conjunction with other elongation-specific D,D-endopeptidases to make space for efficient incorporation of nascent peptidoglycan strands into the sacculus and thus enable cell wall expansion.
  Evidence for the pathway: by similarity
Member: Murein DD-endopeptidase MepM, gene mepM (SF1866), UniProt P0AFT1, EC 3.4.24.-
  Cofactors: Zn(2+)
  Location: Cell membrane; Single-pass membrane protein
  Function: A murein DD-endopeptidase with specificity for D-Ala-meso-diaminopimelic acid (mDAP) cross-links. Its role is probably to cleave D-Ala-mDAP cross-links to allow insertion of new glycans and thus cell wall expansion. Functionally redundant with MepM and MepH (By similarity).
Member: Murein DD-endopeptidase MepS/Murein LD-carboxypeptidase, gene mepS (SF2262), UniProt P0AFV7, EC 3.4.-.-, 3.4.17.13
  N-acetyl-D-glucosaminyl-N-acetylmuramoyl-L-alanyl-meso-2,6-diaminoheptanedioyl-D-alanine + H2O = N-acetyl-D-glucosaminyl-N-acetylmuramoyl-L-alanyl-meso-2,6-diaminoheptanedioate + D-alanine [RHEA:48688]
  Location: Cell outer membrane; Lipid-anchor
  Function: A murein DD-endopeptidase with specificity for D-Ala-meso-diaminopimelic acid (mDAP) cross-links. Its role is probably to cleave D-Ala-mDAP cross-links to allow insertion of new glycans and thus cell wall expansion. Functionally redundant with MepM and MepH. Also has weak LD-carboxypeptidase activity on L-mDAP-D-Ala peptide bonds (By similarity).
